Reaction: hexadecanoate + sn-glycerol 3-phosphate = 2-hexadecanoyl-sn-glycerol 3-phosphate + H2O
Not balanced or not checked.
Compounds:
- hexadecanoate (MNXM108; chebi:7896), C16H31O2, charge -1, SMILES CCCCCCCCCCCCCCCC(=O)[O-]
- sn-glycerol 3-phosphate (MNXM66; chebi:57597), C3H7O6P, charge -2, SMILES O=P([O-])([O-])OC[C@H](O)CO
- 2-hexadecanoyl-sn-glycerol 3-phosphate (MNXM1370217; biggM:2hdecg3p)
- H2O (WATER; mnx:WATER), H2O, charge 0, SMILES [H]O[H]

The same reaction in each source database:
- BiGG: Glycerol 3-phosphate + 2 H+ + Hexadecanoate (n-C16:0) = 2-hexadecanoyl-sn-glycerol 3-phosphate + H2O H2O

Names: Lysophospholipase L2 (2-acylglycerophosphotidate, n-C16:0); lysophospholipase
EC numbers: 3.1.1.5 (lysophospholipase)
Source identifiers: BiGG LPLIPAL2A160
MetaNetX MNXR195490
